# LRP5+FZD1
Organism: Homo sapiens

Ligands in cell-cell communication lists:
1. WNT1 (Proto-oncogene Wnt-1): listed by CellPhoneDB v5; Signaling by WNT; ligand-receptor; PMID 24032637
2. WNT10A (Protein Wnt-10a): listed by CellPhoneDB v5; Signaling by WNT; ligand-receptor; PMID 28733458
3. WNT11 (Protein Wnt-11): listed by CellPhoneDB v5; Signaling by WNT; ligand-receptor; PMID 24532711
4. WNT16 (Protein Wnt-16): listed by CellPhoneDB v5; Signaling by WNT; ligand-receptor; PMID 24532711
5. WNT2 (Protein Wnt-2): listed by CellPhoneDB v5; Signaling by WNT; ligand-receptor; PMID 24532711
6. WNT2B (Protein Wnt-2b): listed by CellPhoneDB v5; Signaling by WNT; ligand-receptor; PMID 24532711
7. WNT3 (Proto-oncogene Wnt-3): listed by CellPhoneDB v5; Signaling by WNT; ligand-receptor; PMID 24532711
8. WNT3A (Protein Wnt-3a): listed by CellPhoneDB v5; Signaling by WNT; ligand-receptor; PMID 24532711
9. WNT4 (Protein Wnt-4): listed by CellPhoneDB v5; Signaling by WNT; ligand-receptor; PMID 24532711
10. WNT5B (Protein Wnt-5b): listed by CellPhoneDB v5; Signaling by WNT; ligand-receptor; PMID 24532711
11. WNT6 (Protein Wnt-6): listed by CellPhoneDB v5; Signaling by WNT; ligand-receptor; PMID 24532711
12. WNT7A (Protein Wnt-7a): listed by CellPhoneDB v5; Signaling by WNT; ligand-receptor; PMID 24532711
13. WNT7B (Protein Wnt-7b): listed by CellPhoneDB v5; Signaling by WNT; ligand-receptor; PMID 24032637
14. WNT8A (Protein Wnt-8a): listed by CellPhoneDB v5; Signaling by WNT; ligand-receptor; PMID 24532711
15. WNT8B (Protein Wnt-8b): listed by CellPhoneDB v5; Signaling by WNT; ligand-receptor; PMID 24532711
16. WNT9A (Protein Wnt-9a): listed by CellPhoneDB v5; Signaling by WNT; ligand-receptor; PMID 24532711
17. WNT9B (Protein Wnt-9b): listed by CellPhoneDB v5; Signaling by WNT; ligand-receptor; PMID 24532711